Reaction: putrescine + H2O2 + 3-acetamidopropanal = N(1)-acetylspermidine + O2 + H2O
Mass and charge balanced.

The same reaction in each source database:
- BiGG: Hydrogen peroxide + Putrescine + 3-acetamidopropanal = N1-Acetylspermidine + H2O H2O + O2 O2
- BiGG: Hydrogen peroxide + 3-acetamidopropanal + Putrescine = H2O H2O + O2 O2 + N1-Acetylspermidine
- KEGG: N1-Acetylspermidine + Oxygen + H2O <=> Putrescine + 3-Acetamidopropanal + Hydrogen peroxide
- MetaCyc: N1-acetylspermidine + dioxygen + H2O => putrescine + 3-acetamidopropanal + hydrogen peroxide
- Rhea: N(1)-acetylspermidine + O2 + H2O = 3-acetamidopropanal + putrescine + H2O2
- SABIO-RK: H2O + O2 + N1-Acetylspermidine = H2O2 + Putrescine + 3-Acetamidopropanal
- ModelSEED: H2O + O2 + N1-Acetylspermidine = H2O2 + Putrescine + 3-Acetamidopropanal
- VMH: Water + O2 + N(1)-acetylspermidinium(2+) => Hydrogen peroxide + Putrescine + acetamidopropanal
- VMH: O2 + Water + N(1)-acetylspermidinium(2+) => Hydrogen peroxide + Putrescine + acetamidopropanal

Names: N1-acetylspermidine oxidase; RE1537; N1-acetylspermidine:oxygen oxidoreductase (3-acetamidopropanal-forming); R09074; non-specific polyamine oxidase; N(1)-acetylpolyamine oxidase
EC numbers: 1.5.3.13 (N(1)-acetylpolyamine oxidase); 1.5.3.17 (non-specific polyamine oxidase)
Source identifiers: BiGG RE1537C, BiGG RE1537X, KEGG R09074, MetaCyc RXN-12091, Rhea 25812, SABIO-RK 13416, ModelSEED rxn15944, VMH RE1537C, VMH RE1537X
MetaNetX MNXR103519
